LRFN1 (leucine rich repeat and fibronectin type III domain containing 1)
Signalling relations curated in SPIKE. Organism: Homo sapiens.

Upstream: ATM regulates (effect not stated) LRFN1 by phosphorylation [Matsuoka 2007, PMID 17525332]
Interacts with: YWHAB (Y2H) [PMID 17145710]; YWHAG (Y2H) [PMID 17145710]; RGS2 (Y2H) [PMID 16169070, 17145710]